6-(bromomethylene)tetrahydro-3-(1-naphthaleneyl)-2H-pyran-2-one
Mus musculus, Comparative Toxicogenomics Database, MeSH C068314

Effects on cell and tissue processes:
- [6-(bromomethylene)tetrahydro-3-(1-naphthaleneyl)-2H-pyran-2-one co-treated with arachidonyltrifluoromethane] inhibits the reaction [[Thapsigargin results in increased phospholipid catabolic process] which results in increased abundance of Arachidonic Acid], in Peritoneal Cavity, Macrophages, Cells, Cultured (PMID 23041292)
- 6-(bromomethylene)tetrahydro-3-(1-naphthaleneyl)-2H-pyran-2-one inhibits the reaction [[Adenosine Triphosphate results in increased phospholipid catabolic process] which results in increased abundance of Arachidonic Acid], in Peritoneal Cavity, Macrophages, Cells, Cultured (PMID 23041292)
